Equation: dUMP + (6R)-5,10-methylene-5,6,7,8-tetrahydrofolate + NADPH + H(+) = dTMP + (6S)-5,6,7,8-tetrahydrofolate + NADP(+)
Participants:
- dUMP [dUMP(2−)]: CHEBI:246422; formula C9H11N2O8P, charge -2; SMILES O=c1ccn([C@H]2C[C@H](O)[C@@H](COP(=O)([O-])[O-])O2)c(=O)[nH]1
- (6R)-5,10-methylene-5,6,7,8-tetrahydrofolate [(6R)-5,10-methylenetetrahydrofolate(2−)]: CHEBI:15636; formula C20H21N7O6, charge -2; SMILES Nc1nc2c(c(=O)[nH]1)N1CN(c3ccc(C(=O)N[C@@H](CCC(=O)[O-])C(=O)[O-])cc3)C[C@H]1CN2
- NADPH [NADPH(4−)]: CHEBI:57783; formula C21H26N7O17P3, charge -4; SMILES NC(=O)C1=CN([C@@H]2O[C@H](COP(=O)([O-])OP(=O)([O-])OC[C@H]3O[C@@H](n4cnc5c(N)ncnc54)[C@H](OP(=O)([O-])[O-])[C@@H]3O)[C@@H](O)[C@H]2O)C=CC1
- H(+) [hydron]: CHEBI:15378; formula H, charge 1; SMILES [H+]
- dTMP [dTMP(2−)]: CHEBI:63528; formula C10H13N2O8P, charge -2; SMILES Cc1cn([C@H]2C[C@H](O)[C@@H](COP(=O)([O-])[O-])O2)c(=O)[nH]c1=O
- (6S)-5,6,7,8-tetrahydrofolate [(6S)-5,6,7,8-tetrahydrofolate(2−)]: CHEBI:57453; formula C19H21N7O6, charge -2; SMILES Nc1nc2c(c(=O)[nH]1)N[C@@H](CNc1ccc(C(=O)N[C@@H](CCC(=O)[O-])C(=O)[O-])cc1)CN2
- NADP(+) [NADP(3−)]: CHEBI:58349; formula C21H25N7O17P3, charge -3; SMILES NC(=O)c1ccc[n+]([C@@H]2O[C@H](COP(=O)([O-])OP(=O)([O-])OC[C@H]3O[C@@H](n4cnc5c(N)ncnc54)[C@H](OP(=O)([O-])[O-])[C@@H]3O)[C@@H](O)[C@H]2O)c1
Reaction SMILES (left to right): O=C1C=CN([C@H]2C[C@H](O)[C@@H](COP(=O)([O-])[O-])O2)C(=O)N1.[H][C@]12CNC3=C(C(=O)NC(N)=N3)N1CN(C1=CC=C(C(=O)N[C@@H](CCC(=O)[O-])C(=O)[O-])C=C1)C2.NC(=O)C1=CN([C@@H]2O[C@H](COP(=O)([O-])OP(=O)([O-])OC[C@H]3O[C@@H](N4C=NC5=C4N=CN=C5N)[C@H](OP(=O)([O-])[O-])[C@@H]3O)[C@@H](O)[C@H]2O)C=CC1.[H+]>>CC1=CN([C@H]2C[C@H](O)[C@@H](COP(=O)([O-])[O-])O2)C(=O)NC1=O.NC1=NC2=C(N[C@@H](CNC3=CC=C(C(=O)N[C@@H](CCC(=O)[O-])C(=O)[O-])C=C3)CN2)C(=O)N1.NC(=O)C1=CC=C[N+]([C@@H]2O[C@H](COP(=O)([O-])OP(=O)([O-])OC[C@H]3O[C@@H](N4C=NC5=C4N=CN=C5N)[C@H](OP(=O)([O-])[O-])[C@@H]3O)[C@@H](O)[C@H]2O)=C1
Status: approved, chemically balanced.

Enzymes curated in Swiss-Prot (78 proteins, 78 organisms):
- Helicobacter pylori (strain ATCC 700392 / 26695) (Campylobacter pylori): thyX (O26061; experimental; PMID:12029065)
- Mycobacterium tuberculosis (strain ATCC 25618 / H37Rv): thyX (P9WG57; experimental; PMID:18493582)
- Thermotoga maritima (strain ATCC 43589 / DSM 3109 / JCM 10099 / NBRC 100826 / MSB8): thyX (Q9WYT0; experimental; PMID:12791256, PMID:19370033)
- Aeropyrum pernix (strain ATCC 700893 / DSM 11879 / JCM 9820 / NBRC 100138 / K1): thyX (Q9YA75; by sequence model)
- Anaplasma marginale (strain St. Maries): thyX (Q5PBM3; by sequence model)
- Aquifex aeolicus (strain VF5): thyX (O66883; by similarity)
- Borreliella burgdorferi (strain ATCC 35210 / DSM 4680 / CIP 102532 / B31) (Borrelia burgdorferi): thyX (O50965; by sequence model)
- Campylobacter jejuni (strain RM1221): thyX (Q5HXD2; by sequence model)
- Campylobacter jejuni subsp. jejuni serotype O:2 (strain ATCC 700819 / NCTC 11168): thyX (Q9PJ85; by sequence model)
- Clostridium perfringens (strain 13 / Type A): thyX (Q8XHQ7; by sequence model)
- Clostridium tetani (strain Massachusetts / E88): thyX (Q890M6; by sequence model)
- Corynebacterium aurimucosum (strain ATCC 700975 / DSM 44827 / CIP 107346 / CN-1) (Corynebacterium nigricans): thyX (C3PH05; by sequence model)
- Corynebacterium diphtheriae (strain ATCC 700971 / NCTC 13129 / Biotype gravis): thyX (Q6NGP3; by sequence model)
- Corynebacterium efficiens (strain DSM 44549 / YS-314 / AJ 12310 / JCM 11189 / NBRC 100395): thyX (Q8RQM9; by sequence model)
- Corynebacterium glutamicum (strain ATCC 13032 / DSM 20300 / JCM 1318 / BCRC 11384 / CCUG 27702 / LMG 3730 / NBRC 12168 / NCIMB 10025 / NRRL B-2784 / 534): thyX (P40111; by sequence model)
- Dictyostelium discoideum (Social amoeba): thyA (P15808; by similarity)
- Ehrlichia ruminantium (strain Gardel): thyX (Q5FG35; by sequence model)
- Ehrlichia ruminantium (strain Welgevonden): thyX (Q5HAK2; by sequence model)
- Geobacter sulfurreducens (strain ATCC 51573 / DSM 12127 / PCA): thyX (Q748A9; by sequence model)
- Gluconobacter oxydans (strain 621H) (Gluconobacter suboxydans): thyX (Q5FR18; by sequence model)
- Haloarcula marismortui (strain ATCC 43049 / DSM 3752 / JCM 8966 / VKM B-1809) (Halobacterium marismortui): thyX (Q5V325; by sequence model)
- Halobacterium salinarum (strain ATCC 700922 / JCM 11081 / NRC-1) (Halobacterium halobium): thyX (Q9HQ52; by sequence model)
- Helicobacter pylori (strain J99 / ATCC 700824) (Campylobacter pylori J99): thyX (Q9ZJ93; by sequence model)
- Kosmotoga olearia (strain ATCC BAA-1733 / DSM 21960 / TBF 19.5.1): thyX (C5CHB8; by sequence model)
- Mycobacterium avium (strain 104): thyX (A0QIT4; by sequence model)
- Mycobacterium bovis (strain ATCC BAA-935 / AF2122/97): thyX (P66931; by sequence model)
- Mycobacterium bovis (strain BCG / Pasteur 1173P2): thyX (A1KM95; by sequence model)
- Mycobacterium bovis (strain BCG / Tokyo 172 / ATCC 35737 / TMC 1019): thyX (C1AFL6; by sequence model)
- Mycobacterium leprae (strain Br4923): thyX (B8ZRR4; by sequence model)
- Mycobacterium leprae (strain TN): thyX (Q9CBW3; by sequence model)
- Mycobacterium marinum (strain ATCC BAA-535 / M): thyX (B2HKZ0; by sequence model)
- Mycobacterium phage D29 (Mycobacteriophage D29): 48 (O64238; by similarity)
- Mycobacterium phage L5 (Mycobacteriophage L5): 48 (Q05259; by similarity)
- Mycobacterium sp. (strain JLS): thyX (A3PYB1; by sequence model)
- Mycobacterium sp. (strain KMS): thyX (A1UEV1; by sequence model)
- Mycobacterium sp. (strain MCS): thyX (Q1BA61; by sequence model)
- Mycobacterium tuberculosis (strain ATCC 25177 / H37Ra): thyX (A5U6A7; by sequence model)
- Mycobacterium tuberculosis (strain CDC 1551 / Oshkosh): thyX (P9WG56; by sequence model)
- Mycobacteroides abscessus (strain ATCC 19977 / DSM 44196 / CCUG 20993 / CIP 104536 / JCM 13569 / NCTC 13031 / TMC 1543 / L948) (Mycobacterium abscessus): thyX (B1MD42; by sequence model)
- Mycolicibacterium gilvum (strain PYR-GCK) (Mycobacterium gilvum (strain PYR-GCK)): thyX (A4TCJ4; by sequence model)
- Mycolicibacterium paratuberculosis (strain ATCC BAA-968 / K-10) (Mycobacterium paratuberculosis): thyX (Q73VZ6; by sequence model)
- Mycolicibacterium smegmatis (strain ATCC 700084 / mc(2)155) (Mycobacterium smegmatis): thyX (A0QVT0; by sequence model)
- Mycolicibacterium vanbaalenii (strain DSM 7251 / JCM 13017 / BCRC 16820 / KCTC 9966 / NRRL B-24157 / PYR-1) (Mycobacterium vanbaalenii): thyX (A1T7Q0; by sequence model)
- Nitratidesulfovibrio vulgaris (strain ATCC 29579 / DSM 644 / CCUG 34227 / NCIMB 8303 / VKM B-1760 / Hildenborough) (Desulfovibrio vulgaris): thyX (Q729U4; by sequence model)
- Paramecium bursaria Chlorella virus 1 (PBCV-1): A674R (O41156; by similarity)
- Pseudothermotoga lettingae (strain ATCC BAA-301 / DSM 14385 / NBRC 107922 / TMO) (Thermotoga lettingae): thyX (A8F7Q7; by sequence model)
- Pyrobaculum aerophilum (strain ATCC 51768 / DSM 7523 / JCM 9630 / CIP 104966 / NBRC 100827 / IM2): thyX (Q8ZWD6; by sequence model)
- Pyrococcus abyssi (strain GE5 / Orsay): thyX (Q9UZ51; by sequence model)
- Pyrococcus furiosus (strain ATCC 43587 / DSM 3638 / JCM 8422 / Vc1): thyX (Q8U3C9; by sequence model)
- Pyrococcus horikoshii (strain ATCC 700860 / DSM 12428 / JCM 9974 / NBRC 100139 / OT-3): thyX (O58498; by sequence model)
- Rickettsia bellii (strain RML369-C): thyX (Q1RJV8; by sequence model)
- Rickettsia conorii (strain ATCC VR-613 / Malish 7): thyX (Q92IL5; by sequence model)
- Rickettsia felis (strain ATCC VR-1525 / URRWXCal2) (Rickettsia azadi): thyX (Q4UM78; by sequence model)
- Rickettsia prowazekii (strain Madrid E): thyX (Q9ZDM6; by sequence model)
- Rickettsia typhi (strain ATCC VR-144 / Wilmington): thyX (Q68X70; by sequence model)
- Ruegeria pomeroyi (strain ATCC 700808 / DSM 15171 / DSS-3) (Silicibacter pomeroyi): thyX (Q5LTY7; by sequence model)
- Saccharolobus solfataricus (strain ATCC 35092 / DSM 1617 / JCM 11322 / P2) (Sulfolobus solfataricus): thyX (Q980H6; by sequence model)
- Streptomyces avermitilis (strain ATCC 31267 / DSM 46492 / JCM 5070 / NBRC 14893 / NCIMB 12804 / NRRL 8165 / MA-4680): thyX (Q82K86; by sequence model)
- Streptomyces coelicolor (strain ATCC BAA-471 / A3(2) / M145): thyX (O86840; by sequence model)
- Streptomyces phage phiC31 (Bacteriophage phi-C31): 16 (Q9ZX92; by similarity)
- Sulfolobus acidocaldarius (strain ATCC 33909 / DSM 639 / JCM 8929 / NBRC 15157 / NCIMB 11770): thyX (Q4J6F2; by sequence model)
- Sulfurisphaera tokodaii (strain DSM 16993 / JCM 10545 / NBRC 100140 / 7) (Sulfolobus tokodaii): thyX (Q96YF6; by sequence model)
- Synechocystis sp. (strain ATCC 27184 / PCC 6803 / Kazusa): thyX (P73053; by sequence model)
- Thermococcus kodakarensis (strain ATCC BAA-918 / JCM 12380 / KOD1) (Pyrococcus kodakaraensis (strain KOD1)): thyX (Q5JI17; by sequence model)
- Thermococcus onnurineus (strain NA1): thyX (B6YTN5; by sequence model)
- Thermosipho africanus (strain TCF52B): thyX (B7IF44; by sequence model)
- Thermosipho melanesiensis (strain DSM 12029 / CIP 104789 / BI429): thyX (A6LP90; by sequence model)
- Thermotoga neapolitana (strain ATCC 49049 / DSM 4359 / NBRC 107923 / NS-E): thyX (B9KBK3; by sequence model)
- Thermotoga petrophila (strain ATCC BAA-488 / DSM 13995 / JCM 10881 / RKU-1): thyX (A5IJX2; by sequence model)
- Thermotoga sp. (strain RQ2): thyX (B1L944; by sequence model)
- Thermus thermophilus (strain ATCC 27634 / DSM 579 / HB8): thyX (Q5SJB8; by sequence model)
- Thermus thermophilus (strain ATCC BAA-163 / DSM 7039 / HB27): thyX (Q72JN9; by sequence model)
- Treponema denticola (strain ATCC 35405 / DSM 14222 / CIP 103919 / JCM 8153 / KCTC 15104): thyX (Q73QY2; by sequence model)
- Treponema pallidum (strain DSM 117211 / Nichols): thyX (O83971; by sequence model)
- Tropheryma whipplei (strain TW08/27) (Whipple's bacillus): thyX (Q83HF9; by sequence model)
- Tropheryma whipplei (strain Twist) (Whipple's bacillus): thyX (Q83MS7; by sequence model)
- Wolbachia pipientis wMel: thyX (Q73FX5; by sequence model)
- Wolinella succinogenes (strain ATCC 29543 / DSM 1740 / CCUG 13145 / JCM 31913 / LMG 7466 / NCTC 11488 / FDC 602W) (Vibrio succinogenes): thyX (Q7MQK8; by sequence model)

Literature: PMID:19643076, PMID:19370033, PMID:27412636

Enzyme classification: EC 2.1.1.148, thymidylate synthase (FAD)
Gene Ontology function: GO:0050797 thymidylate synthase (FAD) activity
Cross-references: MetaCyc RXN-8850; KEGG R06613
Rhea entry RHEA:29043.
